Pathway: biotin biosynthesis
Organism: Actinobacillus succinogenes (strain ATCC 55618 / DSM 22257 / CCUG 43843 / 130Z)

Class: Cofactor biosynthesis

Sub-pathway: biotin from 7,8-diaminononanoate
Step 1 of 2: ATP-dependent dethiobiotin synthetase BioD, gene bioD (Asuc_1117), UniProt A6VND6, EC 6.3.3.3
  (7R,8S)-7,8-diammoniononanoate + CO2 + ATP = (4R,5S)-dethiobiotin + ADP + phosphate + 3 H(+) [RHEA:15805]
  Cofactors: Mg(2+)
  Location: Cytoplasm
  Function: Catalyzes a mechanistically unusual reaction, the ATP-dependent insertion of CO2 between the N7 and N8 nitrogen atoms of 7,8-diaminopelargonic acid (DAPA, also called 7,8-diammoniononanoate) to form a ureido ring.
  Evidence for the pathway: by sequence model
Step 2 of 2: Biotin synthase, gene bioB (Asuc_1132), UniProt A6VNF1, EC 2.8.1.6
  (4R,5S)-dethiobiotin + (sulfur carrier)-SH + 2 reduced [2Fe-2S]-[ferredoxin] + 2 S-adenosyl-L-methionine = (sulfur carrier)-H + biotin + 2 5'-deoxyadenosine + 2 L-methionine + 2 oxidized [2Fe-2S]-[ferredoxin] [RHEA:22060]
  Cofactors: [4Fe-4S] cluster, [2Fe-2S] cluster
  Evidence for the pathway: by sequence model
